Pathway: 7,8-dihydroneopterin triphosphate biosynthesis
Organism: Sinorhizobium medicae (strain WSM419) (Ensifer medicae)

Class: Cofactor biosynthesis

Sub-pathway: 7,8-dihydroneopterin triphosphate from GTP
Step 1 of 1: GTP cyclohydrolase 1, gene folE (Smed_1049), UniProt A6U8C2, EC 3.5.4.16
  GTP + H2O = 7,8-dihydroneopterin 3'-triphosphate + formate + H(+) [RHEA:17473]
  Evidence for the pathway: by sequence model
